BPGM: pathway-derived functional interactions
Reactome functional interaction network. Organism: Homo sapiens.

BPGM is acted on by [expression control] PBX3.